Maf-like protein YceF (yceF, b1087, UniProt P0A729)

Organism: Escherichia coli K-12 MG1655
EC: 3.6.1.-
General function: metabolic process

Gene Ontology:
Function: cytoplasm; metabolic process; nucleoside-triphosphate diphosphatase activity